MNXR183208: reaction in the MetaNetX namespace

Reaction: UDP-N-acetyl-alpha-D-galactosamine + (Gal)2(GlcNAc)2(S)3 = UDP + (Gal)2(GlcNAc)3(S)3
Not balanced or not checked.
Compounds:
- UDP-N-acetyl-alpha-D-galactosamine (MNXM1100890; chebi:67138), C17H25N3O17P2, charge -2, SMILES CC(=O)N[C@H]1[C@@H](OP(=O)([O-])OP(=O)([O-])OC[C@H]2O[C@@H](N3C=CC(=O)NC3=O)[C@H](O)[C@@H]2O)O[C@H](CO)[C@H](O)[C@@H]1O
- (Gal)2(GlcNAc)2(S)3 (MNXM174019; seedM:cpd21645)
- UDP (MNXM1102128; chebi:58223), C9H11N2O12P2, charge -3, SMILES O=C1C=CN([C@@H]2O[C@H](COP(=O)([O-])OP(=O)([O-])[O-])[C@@H](O)[C@H]2O)C(=O)N1
- (Gal)2(GlcNAc)3(S)3 (MNXM174021; seedM:cpd21717)

The same reaction in each source database:
- ModelSEED rxn39835: UDP-N-acetyl-D-galactosamine + (Gal)2(GlcNAc)2(S)3 = UDP + (Gal)2(GlcNAc)3(S)3
